Folate biosynthesis in Saccharomyces cerevisiae S288C
Subsystem of Smallbone2013 - Yeast metabolic model with modular rate law, merged with Pritchard 2002 (BioModels BIOMD0000000473), a genome-scale metabolic model of Saccharomyces cerevisiae S288C. It holds 1 reaction.
The model assigns no subsystems; reactions are grouped by the KEGG pathway of their KEGG reaction, so a group may be only a fragment of its pathway.

1. dihydrofolate reductase
   dihydrofolic acid + NADPH <=> NADP(+) + THF  (cell)
   KEGG R00939